One subsystem of Recon3D, a genome-scale metabolic model of Homo sapiens, version 3.01: 340 reactions and 70 genes (part 3 of 3).

- H+ + Malonyl Coenzyme A + Nonadecanoyl Coenzyme A => CO2 + CoA + 3-Oxoheneicosanoyl Coenzyme A in the cytosol. Very-Long-Chain 3-Oxoacyl Coenzyme A Synthase (EC 2.3.1.199), encoded by ELOVL5 or ELOVL1 or ELOVL4 or ELOVL3 or ELOVL7 or ELOVL6 or ELOVL2. PMID 10479480.
- H+ + NADPH + 3-Oxoheneicosanoyl Coenzyme A => NADP+ + 3-Hydroxyheneicosanoyl Coenzyme A in the cytosol. Very-Long-Chain 3-Oxoacyl Coenzyme A Reductase (EC 1.1.1.330), encoded by HSD17B12. PMID 10479480.
- 3-Hydroxyheneicosanoyl Coenzyme A => H2O + (2E)-Heneicosenoyl Coenzyme A in the cytosol. Very-Long-Chain (3R)-3-Hydroxyacyl Coenzyme A Dehydratase (EC 4.2.1.134), encoded by HACD3 or HIGD2A or HACD1 or HACD4 or HACD2. PMID 10479480.
- H+ + NADPH + (2E)-Heneicosenoyl Coenzyme A => NADP+ + Heneicosanoyl Coenzyme A in the cytosol. Very-Long-Chain Enoyl Coenzyme A Reductase (EC 1.3.1.93), encoded by TECR or TECRL. PMID 10479480.
- ATP + CoA + Heneicosanoic Acid <=> AMP + Diphosphate + Heneicosanoyl Coenzyme A in the cytosol. Long-Chain-Fatty-Acid Coenzyme A Ligase (EC 6.2.1.3), encoded by ACSL4 or ACSBG1 or ACSL3 or ACSBG2 or SLC27A2 or ACSL1 or ACSL6 or ACSL5.
- H+ + Malonyl Coenzyme A + Heneicosanoyl Coenzyme A => CO2 + CoA + 3-Oxotricosanoyl Coenzyme A in the cytosol. Very-Long-Chain 3-Oxoacyl Coenzyme A Synthase (EC 2.3.1.199), encoded by ELOVL5 or ELOVL1 or ELOVL4 or ELOVL3 or ELOVL7 or ELOVL6 or ELOVL2. PMID 10479480.
- H+ + NADPH + 3-Oxotricosanoyl Coenzyme A => NADP+ + 3-Hydroxytricosanoyl Coenzyme A in the cytosol. Very-Long-Chain 3-Oxoacyl Coenzyme A Reductase (EC 1.1.1.330), encoded by HSD17B12. PMID 10479480.
- 3-Hydroxytricosanoyl Coenzyme A => H2O + (2E)-Tricosenoyl Coenzyme A in the cytosol. Very-Long-Chain (3R)-3-Hydroxyacyl Coenzyme A Dehydratase (EC 4.2.1.134), encoded by HACD3 or HIGD2A or HACD1 or HACD4 or HACD2. PMID 10479480.
- H+ + NADPH + (2E)-Tricosenoyl Coenzyme A => NADP+ + Tricosanoyl Coenzyme A in the cytosol. Very-Long-Chain Enoyl Coenzyme A Reductase (EC 1.3.1.93), encoded by TECR. PMID 10479480.
- ATP + CoA + Tricosanoic Acid <=> AMP + Diphosphate + Tricosanoyl Coenzyme A in the cytosol. Long-Chain-Fatty-Acid Coenzyme A Ligase (EC 6.2.1.3), encoded by ACSL4 or ACSBG1 or ACSL3 or ACSBG2 or SLC27A2 or ACSL1 or ACSL6 or ACSL5.
- ATP + CoA + 11Z,14Z,17Z-Eicosatrienoic Acid <=> AMP + Diphosphate + 11Z,14Z,17Z-Eicosatrienoyl Coenzyme A in the cytosol. Long-Chain-Fatty-Acid Coenzyme A Ligase (EC 6.2.1.3), encoded by ACSL4 or ACSBG1 or ACSL3 or ACSBG2 or SLC27A2 or ACSL1 or ACSL6 or ACSL5.
- H+ + Malonyl Coenzyme A + 11Z,14Z,17Z-Eicosatrienoyl Coenzyme A => CO2 + CoA + 3-Oxo-Docosa-13,16,19-All-Cis-Trienoyl Coenzyme A in the cytosol. Very-Long-Chain 3-Oxoacyl Coenzyme A Synthase (EC 2.3.1.199), encoded by ELOVL5 or ELOVL1 or ELOVL4 or ELOVL3 or ELOVL7 or ELOVL6 or ELOVL2. PMID 10970790.
- H+ + NADPH + 3-Oxo-Docosa-13,16,19-All-Cis-Trienoyl Coenzyme A => NADP+ + 3(S)-Hydroxy-Docosa-13,16,19-All-Cis-Trienoyl Coenzyme A in the cytosol. Very-Long-Chain 3-Oxoacyl Coenzyme A Reductase (EC 1.1.1.330), encoded by HSD17B12. PMID 10970790.
- 3(S)-Hydroxy-Docosa-13,16,19-All-Cis-Trienoyl Coenzyme A => H2O + Trans,Cis,Cis,Cis-2,13,16,19-Docosatetraenoyl Coenzyme A in the cytosol. Very-Long-Chain (3R)-3-Hydroxyacyl Coenzyme A Dehydratase (EC 4.2.1.134), encoded by HACD3 or HIGD2A or HACD1 or HACD4 or HACD2. PMID 10970790.
- H+ + NADPH + Trans,Cis,Cis,Cis-2,13,16,19-Docosatetraenoyl Coenzyme A => NADP+ + 13Z,16Z,19Z-Docosatrienoyl Coenzyme A in the cytosol. Very-Long-Chain Enoyl Coenzyme A Reductase (EC 1.3.1.93), encoded by TECR or TECRL. PMID 10970790.
- ATP + CoA + 13Z,16Z,19Z-Docosatrienoic Acid <=> AMP + Diphosphate + 13Z,16Z,19Z-Docosatrienoyl Coenzyme A in the cytosol. Long-Chain-Fatty-Acid Coenzyme A Ligase (EC 6.2.1.3), encoded by ACSL4 or ACSBG1 or ACSL3 or ACSBG2 or SLC27A2 or ACSL1 or ACSL6 or ACSL5.
- ATP + CoA + 10Z,13Z,16Z,19Z-Docosatetraenoic Acid <=> AMP + Diphosphate + 10Z,13Z,16Z,19Z-Docosatetraenoyl Coenzyme A in the cytosol. Long-Chain-Fatty-Acid Coenzyme A Ligase (EC 6.2.1.3), encoded by ACSL4 or ACSBG1 or ACSL3 or ACSBG2 or SLC27A2 or ACSL1 or ACSL6 or ACSL5.
- ATP + CoA + 12Z,15Z,18Z,21Z-Tetracosatetraenoic Acid <=> AMP + Diphosphate + 12Z,15Z,18Z,21Z-Tetracosatetraenoyl Coenzyme A in the cytosol. Long-Chain-Fatty-Acid Coenzyme A Ligase (EC 6.2.1.3), encoded by ACSL4 or ACSBG1 or ACSL3 or ACSBG2 or SLC27A2 or ACSL1 or ACSL6 or ACSL5.
- ATP + CoA + 11Z,14Z-Eicosadienoic Acid <=> AMP + Diphosphate + (11Z,14Z)-Icosadienoyl Coenzyme A in the cytosol. Long-Chain-Fatty-Acid Coenzyme A Ligase (EC 6.2.1.3), encoded by ACSL4 or ACSBG1 or ACSL3 or ACSBG2 or SLC27A2 or ACSL1 or ACSL6 or ACSL5.
- H+ + Malonyl Coenzyme A + (11Z,14Z)-Icosadienoyl Coenzyme A => CO2 + CoA + 3-Oxodocasa-Cis,Cis-13,16-Dienoyl Coenzyme A in the cytosol. Very-Long-Chain 3-Oxoacyl Coenzyme A Synthase (EC 2.3.1.199), encoded by ELOVL5 or ELOVL1 or ELOVL4 or ELOVL3 or ELOVL7 or ELOVL6 or ELOVL2. PMID 10970790.
- H+ + NADPH + 3-Oxodocasa-Cis,Cis-13,16-Dienoyl Coenzyme A => NADP+ + (3S)-Hydroxy-Docasa-Cis,Cis-13,16-Dienoyl Coenzyme A in the cytosol. Very-Long-Chain 3-Oxoacyl Coenzyme A Reductase (EC 1.1.1.330), encoded by HSD17B12. PMID 10970790.
- (3S)-Hydroxy-Docasa-Cis,Cis-13,16-Dienoyl Coenzyme A => H2O + Trans,Cis,Cis-2,13,16-Docasatrienoyl Coenzyme A in the cytosol. Very-Long-Chain (3R)-3-Hydroxyacyl Coenzyme A Dehydratase (EC 4.2.1.134), encoded by HACD3 or HIGD2A or HACD1 or HACD4 or HACD2. PMID 10970790.
- H+ + NADPH + Trans,Cis,Cis-2,13,16-Docasatrienoyl Coenzyme A => NADP+ + 13Z,16Z-Docosadienoyl Coenzyme A in the cytosol. Very-Long-Chain Enoyl Coenzyme A Reductase (EC 1.3.1.93), encoded by TECR or TECRL. PMID 10970790.
- ATP + CoA + 13Z,16Z-Docosadienoic Acid <=> AMP + Diphosphate + 13Z,16Z-Docosadienoyl Coenzyme A in the cytosol. Long-Chain-Fatty-Acid Coenzyme A Ligase (EC 6.2.1.3), encoded by ACSL4 or ACSBG1 or ACSL3 or ACSBG2 or SLC27A2 or ACSL1 or ACSL6 or ACSL5.
- ATP + CoA + 10Z,13Z,16Z-Docosatriynoic Acid <=> AMP + Diphosphate + 10Z,13Z,16Z-Docosatrienoyl Coenzyme A in the cytosol. Long-Chain-Fatty-Acid Coenzyme A Ligase (EC 6.2.1.3), encoded by ACSL4 or ACSBG1 or ACSL3 or ACSBG2 or SLC27A2 or ACSL1 or ACSL6 or ACSL5.
- H+ + Heptadecanoyl Coenzyme A + Malonyl Coenzyme A => CO2 + CoA + 3-Oxononadecanoyl Coenzyme A in the cytosol. Very-Long-Chain 3-Oxoacyl Coenzyme A Synthase (EC 2.3.1.199), encoded by ELOVL5 or ELOVL1 or ELOVL4 or ELOVL3 or ELOVL7 or ELOVL6 or ELOVL2. PMID 10479480.
- H+ + NADPH + 3-Oxononadecanoyl Coenzyme A => NADP+ + 3-Hydroxynonadecanoyl Coenzyme A in the cytosol. Very-Long-Chain 3-Oxoacyl Coenzyme A Reductase (EC 1.1.1.330), encoded by HSD17B12. PMID 10479480.
- 3-Hydroxynonadecanoyl Coenzyme A => H2O + (2E)-Nonadecenoyl Coenzyme A in the cytosol. Very-Long-Chain (3R)-3-Hydroxyacyl Coenzyme A Dehydratase (EC 4.2.1.134), encoded by HACD3 or HIGD2A or HACD1 or HACD4 or HACD2. PMID 10479480.
- H+ + NADPH + (2E)-Nonadecenoyl Coenzyme A => NADP+ + Nonadecanoyl Coenzyme A in the cytosol. Very-Long-Chain Enoyl Coenzyme A Reductase (EC 1.3.1.93), encoded by TECR or TECRL. PMID 10479480.
- Oxygen + H+ + NADPH + Heptadecanoyl Coenzyme A => 2 H2O + NADP+ + 10Z-Heptadecenoyl Coenzyme A in the cytosol. Stearoyl Coenzyme A 9-Desaturase (EC 1.14.19.1), encoded by SCD or SCD5.
- Oxygen + H+ + NADPH + Heptadecanoyl Coenzyme A => 2 H2O + NADP+ + 9Z-Heptadecenoyl Coenzyme A in the cytosol. Stearoyl Coenzyme A 9-Desaturase (EC 1.14.19.1), encoded by SCD or SCD5.
- Oxygen + H+ + NADPH + Linoleic Coenzyme A => 2 H2O + NADP+ + Gamma-Linolenoyl Coenzyme A in the cytosol. Linoleoyl Coenzyme A, Ferrocytochrome B5:Oxygen Oxidoreductase (6, 7 Cis-Dehydrogenating) (EC 1.14.19.3), encoded by FADS2 or FADS1 or FADS3.
- H+ + NADPH + 3-Oxo-Dihomo-Gama-Linolenoyl Coenzyme A => NADP+ + 3(S)-Hydroxy-Dihomo-Gama-Linolenoyl Coenzyme A in the cytosol. HMR 2374 (EC 2.3.1.85), no gene assigned.
- 3(S)-Hydroxy-Dihomo-Gama-Linolenoyl Coenzyme A => H2O + Trans-2-Cis,Cis,Cis-8,11,14-Eicosatetraenoyl Coenzyme A in the cytosol. HMR 2376 (EC 2.3.1.85), no gene assigned.
- H+ + NADPH + 2E,7Z,10Z,13Z,16Z-Docosapentaenoyl Coenzyme A => NADP+ + Adrenoyl Coenzyme A in the cytosol. HMR 2391 (EC 2.3.1.85), no gene assigned.
- Oxygen + H+ + NADPH + (9Z,12Z,15Z,18Z)-Tetracosatetraenoyl Coenzyme A => 2 H2O + NADP+ + Tetracosa-6,9,12,15,18-All-Cis-Pentaenoyl Coenzyme A in the cytosol. HMR 2403 (EC 2.3.1.85), no gene assigned.
- Oxygen + H+ + NADPH + Alpha-Linolenoyl Coenzyme A => 2 H2O + NADP+ + Stearidonoyl Coenzyme A in the cytosol. HMR 2472 (EC 1.14.19.-), encoded by FADS2 or FADS1 or FADS3.
- H+ + Alpha-Linolenoyl Coenzyme A + Malonyl Coenzyme A => CO2 + CoA + 3-Oxoeicosa-Cis,Cis,Cis-11,14,17-Trienoyl Coenzyme A in the cytosol. Very-Long-Chain 3-Oxoacyl Coenzyme A Synthase (EC 2.3.1.199), encoded by ELOVL5 or ELOVL1 or ELOVL4 or ELOVL3 or ELOVL7 or ELOVL6 or ELOVL2. PMID 10970790.
- H+ + NADPH + 3-Oxoeicosa-Cis,Cis,Cis-11,14,17-Trienoyl Coenzyme A => NADP+ + (3S)-Hydroxy-Eicosa-Cis,Cis,Cis-11,14,17-Trienoyl Coenzyme A in the cytosol. Very-Long-Chain 3-Oxoacyl Coenzyme A Reductase (EC 1.1.1.330), encoded by HSD17B12. PMID 10970790.
- (3S)-Hydroxy-Eicosa-Cis,Cis,Cis-11,14,17-Trienoyl Coenzyme A => H2O + Trans,Cis,Cis,Cis-2,11,14,17-Eicosatetraenoyl Coenzyme A in the cytosol. Very-Long-Chain (3R)-3-Hydroxyacyl Coenzyme A Dehydratase (EC 4.2.1.134), encoded by HACD3 or HIGD2A or HACD1 or HACD4 or HACD2. PMID 10970790.
- H+ + NADPH + Trans,Cis,Cis,Cis-2,11,14,17-Eicosatetraenoyl Coenzyme A => NADP+ + 11Z,14Z,17Z-Eicosatrienoyl Coenzyme A in the cytosol. Very-Long-Chain Enoyl Coenzyme A Reductase (EC 1.3.1.93), encoded by TECR or TECRL. PMID 10970790.
- H2O + 15R-Hydroxy-5Z,8Z,11Z,13E,17Z-Eicosapentaenoic Acid <=> 2 H+ + 15(S)-Hydroperoxy-Epe in the cytosol. HMR 2560 (EC 1.14.19.1), no gene assigned.
- 2 H+ + 15(S)-Hydroperoxy-Epe => 15S-Hydroperoxyeicosatetraenoate in the cytosol. HMR 2558 (EC 1.3.1.93), no gene assigned.
- Oxygen + 15R-Hydroxy-5Z,8Z,11Z,13E,17Z-Eicosapentaenoic Acid => H2O + 5(S),6(S)-Epoxy-15(R)-HEPE in the cytosol. Arachidonate 5-Lipoxygenase (EC 1.13.11.34), encoded by ALOX5.
- H2O + 15R-Hydroxy-5Z,8Z,11Z,13E,17Z-Eicosapentaenoic Acid <=> 2 H+ + 15(S)-Hydroperoxy-Epe in the nucleus. HMR_2567 (EC 1.14.19.1), no gene assigned.
- H2O + 15R-Hydroxy-5Z,8Z,11Z,13E,17Z-Eicosapentaenoic Acid <=> 2 H+ + 15(S)-Hydroperoxy-Epe in the endoplasmic reticulum. HMR 2571 (EC 1.14.19.1), no gene assigned.
- H2O + 15R-Hydroxy-5Z,8Z,11Z,13E,17Z-Eicosapentaenoic Acid <=> 2 H+ + 15(S)-Hydroperoxy-Epe in the peroxisome. HMR_2577 (EC 1.14.19.1), no gene assigned.
- Oxygen + 15R-Hydroxy-5Z,8Z,11Z,13E,17Z-Eicosapentaenoic Acid => H2O + 5(S),6(S)-Epoxy-15(R)-HEPE in the peroxisome. Arachidonate 5-Lipoxygenase (EC 1.13.11.34), encoded by ALOX5.
- 2 Oxygen + H+ + NADPH + Timnodonic Acid C20:5, N-3 => H2O + NADP+ + Prostaglandin H3 in the cytosol. Prostaglandin-Endoperoxide Synthase (EC 1.14.99.1), encoded by PTGS2 or PTGS1 or TBCB.
- H+ + 2 Oxygen + NADPH + Timnodonic Acid C20:5, N-3 => H2O + NADP+ + Prostaglandin H3 in the nucleus. Prostaglandin-Endoperoxide Synthase (EC 1.14.99.1), encoded by PTGS2 or PTGS1 or TBCB.
- ATP + CoA + Dodecanoic Acid <=> AMP + Diphosphate + Lauroyl Coenzyme A in the endoplasmic reticulum. Long-Chain-Fatty-Acid Coenzyme A Ligase (EC 6.2.1.3), encoded by ACSL4 or ACSBG1 or ACSL3 or ACSBG2 or SLC27A2 or ACSL1 or ACSL6 or ACSL5.
- ATP + CoA + Tridecanoic Acid <=> AMP + Diphosphate + Tridecanoyl Coenzyme A in the endoplasmic reticulum. Long-Chain-Fatty-Acid Coenzyme A Ligase (EC 6.2.1.3), encoded by ACSL4 or ACSBG1 or ACSL3 or ACSBG2 or SLC27A2 or ACSL1 or ACSL6 or ACSL5.
- ATP + CoA + Tetradecanoic Acid <=> AMP + Diphosphate + Myristoyl Coenzyme A in the endoplasmic reticulum. Long-Chain-Fatty-Acid Coenzyme A Ligase (EC 6.2.1.3), encoded by ACSL4 or ACSBG1 or ACSL3 or ACSBG2 or SLC27A2 or ACSL1 or ACSL6 or ACSL5.
- ATP + CoA + 5Z-Tetradecenoic Acid <=> AMP + Diphosphate + 5Z-Tetradecenoyl Coenzyme A in the endoplasmic reticulum. Long-Chain-Fatty-Acid Coenzyme A Ligase (EC 6.2.1.3), encoded by ACSL4 or ACSBG1 or ACSL3 or ACSBG2 or SLC27A2 or ACSL1 or ACSL6 or ACSL5.
- ATP + CoA + 9E-Tetradecenoic Acid (N-C14:1) <=> AMP + Diphosphate + 9E-Tetradecenoyl Coenzyme A in the endoplasmic reticulum. Long-Chain-Fatty-Acid Coenzyme A Ligase (EC 6.2.1.3), encoded by ACSL4 or ACSBG1 or ACSL3 or ACSBG2 or SLC27A2 or ACSL1 or ACSL6 or ACSL5.
- ATP + CoA + 7Z-Tetradecenoic Acid <=> AMP + Diphosphate + Cis-Myrist-7-Enoyl Coenzyme A in the endoplasmic reticulum. Long-Chain-Fatty-Acid Coenzyme A Ligase (EC 6.2.1.3), encoded by ACSL4 or ACSBG1 or ACSL3 or ACSBG2 or SLC27A2 or ACSL1 or ACSL6 or ACSL5.
- ATP + CoA + Pentadecanoic Acid <=> AMP + Diphosphate + Pentadecanoyl Coenzyme A in the endoplasmic reticulum. Long-Chain-Fatty-Acid Coenzyme A Ligase (EC 6.2.1.3), encoded by ACSL4 or ACSBG1 or ACSL3 or ACSBG2 or SLC27A2 or ACSL1 or ACSL6 or ACSL5.
- ATP + CoA + 7Z-Hexadecenoic Acid <=> AMP + Diphosphate + 7Z-Hexadecenoyl Coenzyme A in the endoplasmic reticulum. Long-Chain-Fatty-Acid Coenzyme A Ligase (EC 6.2.1.3), encoded by ACSL4 or ACSBG1 or ACSL3 or ACSBG2 or SLC27A2 or ACSL1 or ACSL6 or ACSL5.
- ATP + CoA + Margaric Acid <=> AMP + Diphosphate + Heptadecanoyl Coenzyme A in the endoplasmic reticulum. Long-Chain-Fatty-Acid Coenzyme A Ligase (EC 6.2.1.3), encoded by ACSL4 or ACSBG1 or ACSL3 or ACSBG2 or SLC27A2 or ACSL1 or ACSL6 or ACSL5.
- ATP + CoA + 10Z-Heptadecenoic Acid <=> AMP + Diphosphate + 10Z-Heptadecenoyl Coenzyme A in the endoplasmic reticulum. Long-Chain-Fatty-Acid Coenzyme A Ligase (EC 6.2.1.3), encoded by ACSL4 or ACSBG1 or ACSL3 or ACSBG2 or SLC27A2 or ACSL1 or ACSL6 or ACSL5.
- ATP + CoA + 9Z-Heptadecenoic Acid <=> AMP + Diphosphate + 9Z-Heptadecenoyl Coenzyme A in the endoplasmic reticulum. Long-Chain-Fatty-Acid Coenzyme A Ligase (EC 6.2.1.3), encoded by ACSL4 or ACSBG1 or ACSL3 or ACSBG2 or SLC27A2 or ACSL1 or ACSL6 or ACSL5.
- ATP + CoA + (9E)-Octadecenoic Acid <=> AMP + Diphosphate + 9E-Octadecenoic Acid in the endoplasmic reticulum. Long-Chain-Fatty-Acid Coenzyme A Ligase (EC 6.2.1.3), encoded by ACSL4 or ACSBG1 or ACSL3 or ACSBG2 or SLC27A2 or ACSL1 or ACSL6 or ACSL5.
- ATP + CoA + 13Z-Octadecenoic Acid <=> AMP + Diphosphate + 13Z-Octadecenoyl Coenzyme A in the endoplasmic reticulum. Long-Chain-Fatty-Acid Coenzyme A Ligase (EC 6.2.1.3), encoded by ACSL4 or ACSBG1 or ACSL3 or ACSBG2 or SLC27A2 or ACSL1 or ACSL6 or ACSL5.
- ATP + CoA + Vaccenic Acid <=> AMP + Diphosphate + 11Z-Octadecenoyl Coenzyme A in the endoplasmic reticulum. Long-Chain-Fatty-Acid Coenzyme A Ligase (EC 6.2.1.3), encoded by ACSL4 or ACSBG1 or ACSL3 or ACSBG2 or SLC27A2 or ACSL1 or ACSL6 or ACSL5.
- ATP + CoA + Linoelaidic Acid (All Trans C18:2) <=> AMP + Diphosphate + (6Z,9Z)-Octadecadienoyl Coenzyme A in the endoplasmic reticulum. Long-Chain-Fatty-Acid Coenzyme A Ligase (EC 6.2.1.3), encoded by ACSL4 or ACSBG1 or ACSL3 or ACSBG2 or SLC27A2 or ACSL1 or ACSL6 or ACSL5.
- ATP + CoA + Nonadecanoic Acid <=> AMP + Diphosphate + Nonadecanoyl Coenzyme A in the endoplasmic reticulum. Long-Chain-Fatty-Acid Coenzyme A Ligase (EC 6.2.1.3), encoded by ACSL4 or ACSBG1 or ACSL3 or ACSBG2 or SLC27A2 or ACSL1 or ACSL6 or ACSL5.
- ATP + CoA + Arachidic Acid <=> AMP + Diphosphate + Arachidoyl Coenzyme A in the endoplasmic reticulum. Long-Chain-Fatty-Acid Coenzyme A Ligase (EC 6.2.1.3), encoded by ACSL4 or ACSBG1 or ACSL3 or ACSBG2 or SLC27A2 or ACSL1 or ACSL6 or ACSL5.
- ATP + CoA + 13Z-Eicosenoic Acid <=> AMP + Diphosphate + 13Z-Eicosenoyl Coenzyme A in the endoplasmic reticulum. Long-Chain-Fatty-Acid Coenzyme A Ligase (EC 6.2.1.3), encoded by ACSL4 or ACSBG1 or ACSL3 or ACSBG2 or SLC27A2 or ACSL1 or ACSL6 or ACSL5.
- ATP + CoA + 9Z-Eicosenoic Acid <=> AMP + Diphosphate + 9Z-Eicosenoyl Coenzyme A in the endoplasmic reticulum. Long-Chain-Fatty-Acid Coenzyme A Ligase (EC 6.2.1.3), encoded by ACSL4 or ACSBG1 or ACSL3 or ACSBG2 or SLC27A2 or ACSL1 or ACSL6 or ACSL5.
- ATP + CoA + 8Z,11Z-Eicosadienoic Acid <=> AMP + Diphosphate + 8Z,11Z-Eicosadienoyl Coenzyme A in the endoplasmic reticulum. Long-Chain-Fatty-Acid Coenzyme A Ligase (EC 6.2.1.3), encoded by ACSL4 or ACSBG1 or ACSL3 or ACSBG2 or SLC27A2 or ACSL1 or ACSL6 or ACSL5.
- ATP + CoA + 5Z,8Z,11Z-Eicosatrienoic Acid <=> AMP + H+ + Diphosphate + 5Z,8Z,11Z-Eicosatrienoyl Coenzyme A in the endoplasmic reticulum. Long-Chain-Fatty-Acid Coenzyme A Ligase (EC 6.2.1.3), encoded by ACSL4 or ACSBG1 or ACSL3 or ACSBG2 or SLC27A2 or ACSL1 or ACSL6 or ACSL5.
- ATP + CoA + Heneicosanoic Acid <=> AMP + Diphosphate + Heneicosanoyl Coenzyme A in the endoplasmic reticulum. Long-Chain-Fatty-Acid Coenzyme A Ligase (EC 6.2.1.3), encoded by ACSL4 or ACSBG1 or ACSL3 or ACSBG2 or SLC27A2 or ACSL1 or ACSL6 or ACSL5.
- ATP + CoA + Docosanoic Acid <=> AMP + Diphosphate + Docosanoyl Coenzyme A in the endoplasmic reticulum. Long-Chain-Fatty-Acid Coenzyme A Ligase (EC 6.2.1.3), encoded by ACSL4 or ACSBG1 or ACSL3 or ACSBG2 or SLC27A2 or ACSL1 or ACSL6 or ACSL5.
- ATP + CoA + 11Z-Docosenoic Acid <=> AMP + Diphosphate + 11Z-Docosenoyl Coenzyme A in the endoplasmic reticulum. Long-Chain-Fatty-Acid Coenzyme A Ligase (EC 6.2.1.3), encoded by ACSL4 or ACSBG1 or ACSL3 or ACSBG2 or SLC27A2 or ACSL1 or ACSL6 or ACSL5.
- ATP + CoA + Tricosanoic Acid <=> AMP + Diphosphate + Tricosanoyl Coenzyme A in the endoplasmic reticulum. Long-Chain-Fatty-Acid Coenzyme A Ligase (EC 6.2.1.3), encoded by ACSL4 or ACSBG1 or ACSL3 or ACSBG2 or SLC27A2 or ACSL1 or ACSL6 or ACSL5.
- ATP + CoA + Lignocerate <=> AMP + Diphosphate + Tetracosanoyl Coenzyme A in the endoplasmic reticulum. Long-Chain-Fatty-Acid Coenzyme A Ligase (EC 6.2.1.3), encoded by ACSL4 or ACSBG1 or ACSL3 or ACSBG2 or SLC27A2 or ACSL1 or ACSL6 or ACSL5.
- ATP + CoA + Cerotic Acid <=> AMP + Diphosphate + Hexacosanoyl Coenzyme A in the endoplasmic reticulum. Long-Chain-Fatty-Acid Coenzyme A Ligase (EC 6.2.1.3), encoded by ACSL4 or ACSBG1 or ACSL3 or ACSBG2 or SLC27A2 or ACSL1 or ACSL6 or ACSL5.
- ATP + CoA + 17Z-Hexacosenoic Acid <=> AMP + Diphosphate + 17Z-Hexacosenoyl Coenzyme A in the endoplasmic reticulum. Long-Chain-Fatty-Acid Coenzyme A Ligase (EC 6.2.1.3), encoded by ACSL4 or ACSBG1 or ACSL3 or ACSBG2 or SLC27A2 or ACSL1 or ACSL6 or ACSL5.
- ATP + CoA + Stearidonic Acid C18:4, N-3 <=> AMP + Diphosphate + Stearidonoyl Coenzyme A in the endoplasmic reticulum. Long-Chain-Fatty-Acid Coenzyme A Ligase (EC 6.2.1.3), encoded by ACSL4 or ACSBG1 or ACSL3 or ACSBG2 or SLC27A2 or ACSL1 or ACSL6 or ACSL5.
- ATP + CoA + Omega-3-Arachidonic Acid <=> AMP + Diphosphate + (8Z,11Z,14Z,17Z)-Eicosatetraenoyl Coenzyme A in the endoplasmic reticulum. Long-Chain-Fatty-Acid Coenzyme A Ligase (EC 6.2.1.3), encoded by ACSL4 or ACSBG1 or ACSL3 or ACSBG2 or SLC27A2 or ACSL1 or ACSL6 or ACSL5.
- ATP + CoA + Docosapentaenoic Acid <=> AMP + Diphosphate + Docosa-7,10,13,16,19-All-Cis-Pentaenoyl Coenzyme A in the endoplasmic reticulum. Long-Chain-Fatty-Acid Coenzyme A Ligase (EC 6.2.1.3), encoded by ACSL4 or ACSBG1 or ACSL3 or ACSBG2 or SLC27A2 or ACSL1 or ACSL6 or ACSL5.
- ATP + CoA + 9Z,12Z,15Z,18Z,21Z-Tetracosapentaenoic Acid <=> AMP + Diphosphate + (9Z,12Z,15Z,18Z,21Z)-Tetracosapentaenoyl Coenzyme A in the endoplasmic reticulum. Long-Chain-Fatty-Acid Coenzyme A Ligase (EC 6.2.1.3), encoded by ACSL4 or ACSBG1 or ACSL3 or ACSBG2 or SLC27A2 or ACSL1 or ACSL6 or ACSL5.
- ATP + CoA + Cervonic Acid, C22:6 N-3 <=> AMP + Diphosphate + Cervonyl Coenzyme A in the endoplasmic reticulum. Long-Chain-Fatty-Acid Coenzyme A Ligase (EC 6.2.1.3), encoded by ACSL4 or ACSBG1 or ACSL3 or ACSBG2 or SLC27A2 or ACSL1 or ACSL6 or ACSL5.
- ATP + CoA + 11Z,14Z,17Z-Eicosatrienoic Acid <=> AMP + Diphosphate + 11Z,14Z,17Z-Eicosatrienoyl Coenzyme A in the endoplasmic reticulum. Long-Chain-Fatty-Acid Coenzyme A Ligase (EC 6.2.1.3), encoded by ACSL4 or ACSBG1 or ACSL3 or ACSBG2 or SLC27A2 or ACSL1 or ACSL6 or ACSL5.
- ATP + CoA + 13Z,16Z,19Z-Docosatrienoic Acid <=> AMP + Diphosphate + 13Z,16Z,19Z-Docosatrienoyl Coenzyme A in the endoplasmic reticulum. Long-Chain-Fatty-Acid Coenzyme A Ligase (EC 6.2.1.3), encoded by ACSL4 or ACSBG1 or ACSL3 or ACSBG2 or SLC27A2 or ACSL1 or ACSL6 or ACSL5.
- ATP + CoA + Dihomo-Gamma-Linolenate <=> AMP + Diphosphate + Dihomo-Gamma-Linolenyl Coenzyme A in the endoplasmic reticulum. Long-Chain-Fatty-Acid Coenzyme A Ligase (EC 6.2.1.3), encoded by ACSL4 or ACSBG1 or ACSL3 or ACSBG2 or SLC27A2 or ACSL1 or ACSL6 or ACSL5.
- ATP + CoA + Adrenic Acid <=> AMP + Diphosphate + Adrenoyl Coenzyme A in the endoplasmic reticulum. Long-Chain-Fatty-Acid Coenzyme A Ligase (EC 6.2.1.3), encoded by ACSL4 or ACSBG1 or ACSL3 or ACSBG2 or SLC27A2 or ACSL1 or ACSL6 or ACSL5.
- ATP + CoA + 9Z,12Z,15Z,18Z-Tetracosatetraenoic Acid <=> AMP + Diphosphate + (9Z,12Z,15Z,18Z)-Tetracosatetraenoyl Coenzyme A in the endoplasmic reticulum. Long-Chain-Fatty-Acid Coenzyme A Ligase (EC 6.2.1.3), encoded by ACSL4 or ACSBG1 or ACSL3 or ACSBG2 or SLC27A2 or ACSL1 or ACSL6 or ACSL5.
- ATP + CoA + (4Z,7Z,10Z,13Z,16Z)-Docosa-4,7,10,13,16-Pentaenoic Acid <=> AMP + Diphosphate + (4Z,7Z,10Z,13Z,16Z)-Docosapentaenoyl Coenzyme A in the endoplasmic reticulum. Long-Chain-Fatty-Acid Coenzyme A Ligase (EC 6.2.1.3), encoded by ACSL4 or ACSBG1 or ACSL3 or ACSBG2 or SLC27A2 or ACSL1 or ACSL6 or ACSL5.
- ATP + CoA + 11Z,14Z-Eicosadienoic Acid <=> AMP + Diphosphate + (11Z,14Z)-Icosadienoyl Coenzyme A in the endoplasmic reticulum. Long-Chain-Fatty-Acid Coenzyme A Ligase (EC 6.2.1.3), encoded by ACSL4 or ACSBG1 or ACSL3 or ACSBG2 or SLC27A2 or ACSL1 or ACSL6 or ACSL5.
- ATP + CoA + 13Z,16Z-Docosadienoic Acid <=> AMP + Diphosphate + 13Z,16Z-Docosadienoyl Coenzyme A in the endoplasmic reticulum. Long-Chain-Fatty-Acid Coenzyme A Ligase (EC 6.2.1.3), encoded by ACSL4 or ACSBG1 or ACSL3 or ACSBG2 or SLC27A2 or ACSL1 or ACSL6 or ACSL5.
- H+ + NADPH + 2-Trans-Cis,Cis,Cis,Cis-4,8,11,14-Eicosapentaenoyl Coenzyme A => NADP+ + Trans-3-Cis-8,11,14-Eicosatetraenoyl Coenzyme A in the mitochondrion. 2, 4-Dienoyl Coenzyme A Reductase (NADPH) (EC 1.3.1.34), encoded by DECR1 or DECR2. PMID 10407780, 7775433.
- Trans-3-Cis-8,11,14-Eicosatetraenoyl Coenzyme A => Trans-2-Cis,Cis,Cis-8,11,14-Eicosatetraenoyl Coenzyme A in the mitochondrion. Dodecenoyl Coenzyme A Isomerase (EC 5.3.3.8, 5.3.3.-), encoded by ECH1 or ECI1 or ECI2. PMID 10407780, 7775433.
- H2O + Trans-2-Cis,Cis,Cis-8,11,14-Eicosatetraenoyl Coenzyme A => 3(S)-Hydroxy-Dihomo-Gama-Linolenoyl Coenzyme A in the mitochondrion. Enoyl Coenzyme A Hydratase (EC 4.2.1.17), encoded by HADHA or ECHS1. PMID 7775433, 10407780, 10970790.
- NAD+ + 3(S)-Hydroxy-Dihomo-Gama-Linolenoyl Coenzyme A => H+ + NADH + 3-Oxo-Dihomo-Gama-Linolenoyl Coenzyme A in the mitochondrion. 3-Hydroxyacyl Coenzyme A Dehydrogenase (EC 1.1.1.35, 1.1.1.211), encoded by HSD17B10 or HADHA or HADH. PMID 7775433, 10407780, 10970790.
- CoA + 3-Oxo-Dihomo-Gama-Linolenoyl Coenzyme A => Acetyl Coenzyme A + Gamma-Linolenoyl Coenzyme A in the mitochondrion. Acetyl Coenzyme A C-Acyltransferase (EC 2.3.1.16, 1.1.1.211), encoded by HADHA or HADHB or ACAA2. PMID 10407780, 7775433.
- Acetyl Coenzyme A + 4Z,7Z,10Z-Hexadecatrienoyl Coenzyme A <=> CoA + 3-Oxo-6Z,9Z,12Z-Octadecatrienoyl Coenzyme A in the mitochondrion. Acetyl Coenzyme A C-Acyltransferase (EC 2.3.1.16, 1.1.1.211), encoded by HADHA or HADHB or ACAA2. PMID 10407780, 7775433.
- NAD+ + 3(S)-Hydroxy-6Z,9Z,12Z-Octadecatrienoyl Coenzyme A <=> H+ + NADH + 3-Oxo-6Z,9Z,12Z-Octadecatrienoyl Coenzyme A in the mitochondrion. 3-Hydroxyacyl Coenzyme A Dehydrogenase (EC 1.1.1.35, 1.1.1.211), encoded by HSD17B10 or HADHA or HADH. PMID 10407780, 7775433.
- FAD + Gamma-Linolenoyl Coenzyme A => FADH2 + 2E,6Z,9Z,12Z-Octadecatetraenoyl Coenzyme A in the mitochondrion. Medium-Chain Acyl Coenzyme A Dehydrogenase (EC 1.3.8.7, 1.3.8.8, 1.3.8.9, 1.3.99.-), encoded by ACADVL or ACADL or ACADM or ACAD9. PMID 10407780, 7775433.
- H2O + 2E,6Z,9Z,12Z-Octadecatetraenoyl Coenzyme A => 3(S)-Hydroxy-6Z,9Z,12Z-Octadecatrienoyl Coenzyme A in the mitochondrion. Enoyl Coenzyme A Hydratase (EC 4.2.1.17), encoded by HADHA or ECHS1. PMID 10407780, 7775433.
- FAD + Dihomo-Gamma-Linolenyl Coenzyme A => FADH2 + Trans-2-Cis,Cis,Cis-8,11,14-Eicosatetraenoyl Coenzyme A in the mitochondrion. Medium-Chain Acyl Coenzyme A Dehydrogenase (EC 1.3.8.7, 1.3.8.8, 1.3.8.9, 1.3.99.-), encoded by ACADVL or ACADL or ACADM or ACAD9.
- Oxygen + 4Z,7Z,10Z-Hexadecatrienoyl Coenzyme A => Hydrogen Peroxide + 2E,4Z,7Z,10Z-Hexadecatetraenoyl Coenzyme A in the mitochondrion. Medium-Chain Acyl Coenzyme A Dehydrogenase (EC 1.3.8.7, 1.3.8.8, 1.3.8.9, 1.3.99.-), encoded by ACADVL or ACADL or ACADM or ACAD9. PMID 10407780, 7775433.
- H+ + NADPH + 2E,4Z,7Z,10Z-Hexadecatetraenoyl Coenzyme A <=> NADP+ + 3Z,7Z,10Z-Hexadecatrienoyl Coenzyme A in the mitochondrion. 2, 4-Dienoyl Coenzyme A Reductase (NADPH) (EC 1.3.1.34), encoded by DECR1 or DECR2. PMID 10407780, 7775433.
- ATP + CoA + Octadecanoate (N-C18:0) <=> AMP + Diphosphate + Stearoyl Coenzyme A (N-C18:0 Coenzyme A) in the endoplasmic reticulum. Long-Chain-Fatty-Acid Coenzyme A Ligase (EC 6.2.1.3), encoded by ACSL4 or ACSBG1 or ACOT2 or ACSL3 or ACSBG2 or SLC27A2 or ACSL1 or ACSL6 or ACOT4 or ACSL5. PMID 8584017.

Subsystem: Fatty acid synthesis